Heme A biosynthesis in Geobacillus kaustophilus (strain HTA426)

Class: Porphyrin-containing compound metabolism

Sub-pathway: heme A from heme O
Step 1 of 1: Heme A synthase, gene ctaA (GK1080), UniProt Q5L115, EC 1.17.99.9
  Fe(II)-heme o + 2 A + H2O => Fe(II)-heme a + 2 AH2 [RHEA:63388]
  Cofactors: heme b
  Location: Cell membrane; Multi-pass membrane protein
  Evidence for the pathway: by sequence model
